MNXR133049: aldehyde dehydrogenase (NAD(+))

Reaction: NADH (MNXM10) + 7-Hydroxycoumarin-4-carboxylate (MNXM166679) = 7-Hydroxycoumarin-4-carboxaldehyde (MNXM166678) + NAD(+) (MNXM8) + H2O (WATER)
Not balanced or not checked.
Compounds:
- NADH (MNXM10; chebi:57945), C21H27N7O14P2, charge -2, SMILES NC(=O)C1=CN([C@@H]2O[C@H](COP(=O)([O-])OP(=O)([O-])OC[C@H]3O[C@@H](N4C=NC5=C4N=CN=C5N)[C@H](O)[C@@H]3O)[C@@H](O)[C@H]2O)C=CC1
- 7-Hydroxycoumarin-4-carboxylate (MNXM166679; sabiorkM:20949)
- 7-Hydroxycoumarin-4-carboxaldehyde (MNXM166678; sabiorkM:20948)
- NAD(+) (MNXM8; chebi:57540), C21H26N7O14P2, charge -1, SMILES NC(=O)C1=CC=C[N+]([C@@H]2O[C@H](COP(=O)([O-])OP(=O)([O-])OC[C@H]3O[C@@H](N4C=NC5=C4N=CN=C5N)[C@H](O)[C@@H]3O)[C@@H](O)[C@H]2O)=C1
- H2O (WATER; mnx:WATER), H2O, charge 0, SMILES [H]O[H]
EC numbers: 1.2.1.3 (aldehyde dehydrogenase (NAD(+)))

The same reaction in each source database:
- SABIO-RK 6911: NAD+ + H2O + 7-Hydroxycoumarin-4-carboxaldehyde = NADH + H+ + 7-Hydroxycoumarin-4-carboxylate
